Lipopolysaccharide Biosynthesis / Recycling in Escherichia coli BL21(DE3)
Subsystem of iB21_1397, a genome-scale metabolic model of Escherichia coli BL21(DE3). It holds 56 reactions and 43 genes.

1. Core oligosaccharide lipid A transport via ABC system (periplasm) (COLIPAabcpp)
   ATP [cytosol] + Core oligosaccharide lipid A [cytosol] + H2O [cytosol] => ADP [cytosol] + Core oligosaccharide lipid A [periplasm] + H+ [cytosol] + Phosphate [cytosol]
   Genes: msbA [B21_00925]

2. Lipid A core kinase (periplasm) (COLIPAKpp)
   Core oligosaccharide lipid A + Undecaprenyl diphosphate => Core oligosaccharide lipid A diphosphate + Undecaprenyl phosphate  (periplasm)
   Genes: lpxT [B21_02063]

3. Core oligosaccharide lipid A diphosphate transport via ABC system (periplasm to extracellular) (COLIPAPabctex)
   ATP [cytosol] + Core oligosaccharide lipid A diphosphate [periplasm] + H2O [cytosol] => ADP [cytosol] + Core oligosaccharide lipid A diphosphate [extracellular space] + H+ [cytosol] + Phosphate [cytosol]
   Genes: lptA [B21_03016] and lptB [B21_03017] and lptC [B21_03015] and lptF [B21_04091] and lptG [B21_04092]

4. Undecaprenyl phosphate transport (cytoplasm to periplasm) (UDCPPtppi)
   Undecaprenyl phosphate [periplasm] => Undecaprenyl phosphate [cytosol]

5. Undecaprenyl phosphate-L-Ara4FN transferase (UPLA4FNT)
   Undecaprenyl phosphate + Uridine 5''-diphospho-{beta}-4-deoxy-4-formamido-L-arabinose => Undecaprenyl phosphate-4-amino-4-formyl-L-arabinose + UDP  (cytosol)
   Genes: arnC [B21_02139]

6. Undecaprenyl phosphate-L-Ara4FN formylase (UPLA4FNF)
   H2O + Undecaprenyl phosphate-4-amino-4-formyl-L-arabinose => Formate + Undecaprenyl phosphate-4-amino-4-deoxy-L-arabinose  (cytosol)
   Genes: arnD [B21_02141]

7. Transport (cytoplasm to periplasm) (ULA4Ntppi)
   Undecaprenyl phosphate-4-amino-4-deoxy-L-arabinose [cytosol] => Undecaprenyl phosphate-4-amino-4-deoxy-L-arabinose [periplasm]
   Genes: arnE [B21_02143] and arnF [B21_02144]

8. 4-amino-4-deoxy-L-arabinotransferase (LPS lipid A modification, periplasmic face of membrane)) (LA4NTpp)
   Core oligosaccharide lipid A + Undecaprenyl phosphate-4-amino-4-deoxy-L-arabinose => 4-Amino-4-deoxy-L-arabinose modified core oligosaccharide lipid A + Undecaprenyl phosphate  (periplasm)
   Genes: arnT [B21_02142]

9. Arabinose modified core oligosaccharide lipid A transport via ABC system (periplasm to extracellular) (ACOLIPAabctex)
   4-Amino-4-deoxy-L-arabinose modified core oligosaccharide lipid A [periplasm] + ATP [cytosol] + H2O [cytosol] => 4-Amino-4-deoxy-L-arabinose modified core oligosaccharide lipid A [extracellular space] + ADP [cytosol] + H+ [cytosol] + Phosphate [cytosol]
   Genes: lptA [B21_03016] and lptB [B21_03017] and lptC [B21_03015] and lptF [B21_04091] and lptG [B21_04092]

10. Core oligosaccharide lipid A transport via ABC system (periplasm to extracellular) (COLIPAabctex)
   ATP [cytosol] + Core oligosaccharide lipid A [periplasm] + H2O [cytosol] => ADP [cytosol] + Core oligosaccharide lipid A [extracellular space] + H+ [cytosol] + Phosphate [cytosol]
   Genes: lptA [B21_03016] and lptB [B21_03017] and lptC [B21_03015] and lptF [B21_04091] and lptG [B21_04092]

11. Core oligosaccharide lipid A:hexadecanoate transferase (n-C16:0) (extracellular membrane) (LIPAHT2ex)
   Core oligosaccharide lipid A + H+ + Hexadecanoate (n-C16:0) => H2O + Hepta-acylated core oligosaccharide lipid A (E. coli)  (extracellular space)
   Genes: pagP [B21_00581]

12. Enterobacterial common antigen (x4) core oligosaccharide lipid A transport via ABC system (periplasm to extracellular) (ECA4COLIPAabctex)
   ATP [cytosol] + (enterobacterial common antigen)x4 core oligosaccharide lipid A [periplasm] + H2O [cytosol] => ADP [cytosol] + (enterobacterial common antigen)x4 core oligosaccharide lipid A [extracellular space] + H+ [cytosol] + Phosphate [cytosol]
   Genes: lptA [B21_03016] and lptB [B21_03017] and lptC [B21_03015] and lptF [B21_04091] and lptG [B21_04092]

13. Enterobacterial common antigen transferase (flippase, cytoplasm to periplasm) (ECAtpp)
   Undecaprenyl-diphospho N-acetylglucosamine-N-acetylmannosaminuronate-N-acetamido-4,6-dideoxy-D-galactose [cytosol] => Undecaprenyl-diphospho N-acetylglucosamine-N-acetylmannosaminuronate-N-acetamido-4,6-dideoxy-D-galactose [periplasm]
   Genes: wzxE [B21_03619]

14. Enterobacterial common antigen polymerase (periplasm) (ECAP1pp)
   2 Undecaprenyl-diphospho N-acetylglucosamine-N-acetylmannosaminuronate-N-acetamido-4,6-dideoxy-D-galactose => (enterobacterial common antigen)x2 undecaprenyl-diphosphate + H+ + Undecaprenyl diphosphate  (periplasm)
   Genes: wzyE [B21_03621] and wzzE [B21_03612]

15. Enterobacterial common antigen polymerase (periplasm) (ECAP2pp)
   (enterobacterial common antigen)x2 undecaprenyl-diphosphate + Undecaprenyl-diphospho N-acetylglucosamine-N-acetylmannosaminuronate-N-acetamido-4,6-dideoxy-D-galactose => (enterobacterial common antigen)x3 undecaprenyl-diphosphate + H+ + Undecaprenyl diphosphate  (periplasm)
   Genes: wzyE [B21_03621] and wzzE [B21_03612]

16. Enterobacterial common antigen polymerase (periplasm) (ECAP3pp)
   (enterobacterial common antigen)x3 undecaprenyl-diphosphate + Undecaprenyl-diphospho N-acetylglucosamine-N-acetylmannosaminuronate-N-acetamido-4,6-dideoxy-D-galactose => (enterobacterial common antigen)x4 undecaprenyl-diphosphate + H+ + Undecaprenyl diphosphate  (periplasm)
   Genes: wzyE [B21_03621] and wzzE [B21_03612]

17. Glucosyltransferase I (LPS core synthesis) (GLCTR1)
   Inner core oligosaccharide lipid A (E coli) + UDPglucose => Glucosyl-inner core oligosaccharide lipid A + H+ + UDP  (cytosol)
   Genes: rfaG [B21_03440]

18. KDO(2)-lipid IV A transport via ABC system (periplasm to extracellular) (K2L4Aabctex)
   ATP [cytosol] + H2O [cytosol] + KDO(2)-lipid IV(A) [periplasm] => ADP [cytosol] + H+ [cytosol] + KDO(2)-lipid IV(A) [extracellular space] + Phosphate [cytosol]
   Genes: lptA [B21_03016] and lptB [B21_03017] and lptC [B21_03015] and lptF [B21_04091] and lptG [B21_04092]

19. 3-deoxy -D-manno-octulosonic -acid 8-phosphate synthase (KDOPS), EC 2.5.1.55
   D-Arabinose 5-phosphate + H2O + Phosphoenolpyruvate => 3-Deoxy-D-manno-octulosonate 8-phosphate + Phosphate  (cytosol)
   Genes: kdsA [B21_01200]

20. 3-deoxy-manno-octulosonate-8-phosphatase (KDOPP), EC 3.1.3.45
   H2O + 3-Deoxy-D-manno-octulosonate 8-phosphate => 3-Deoxy-D-manno-2-octulosonate + Phosphate  (cytosol)
   Genes: kdsC [B21_03014]

21. 3-deoxy-manno-octulosonate cytidylyltransferase (KDOCT2), EC 2.7.7.38
   CTP + 3-Deoxy-D-manno-2-octulosonate => CMP-3-deoxy-D-manno-octulosonate + Diphosphate  (cytosol)
   Genes: kdsB [B21_00929]

22. 3-deoxy-D-manno-octulosonic acid transferase (MOAT), EC 2.4.99.12
   CMP-3-deoxy-D-manno-octulosonate + 2,3,2'3'-Tetrakis(beta-hydroxymyristoyl)-D-glucosaminyl-1,6-beta-D-glucosamine 1,4'-bisphosphate => CMP + H+ + KDO-lipid IV(A)  (cytosol)
   Genes: waaA [B21_03442]

23. 3-deoxy-D-manno-octulosonic acid transferase (MOAT2), EC 2.4.99.13
   CMP-3-deoxy-D-manno-octulosonate + KDO-lipid IV(A) => CMP + H+ + KDO(2)-lipid IV(A)  (cytosol)
   Genes: waaA [B21_03442]

24. Endotoxin Synthesis (lauroyl transferase) (EDTXS1), EC 2.3.1.241
   Dodecanoyl-ACP (n-C12:0ACP) + KDO(2)-lipid IV(A) => Acyl carrier protein + KDO(2)-lipid IV(A) with laurate  (cytosol)
   Genes: lpxL [B21_01058]

25. UDP-N-acetylglucosamine acyltransferase (UAGAAT), EC 2.3.1.129
   (R)-3-Hydroxytetradecanoyl-[acyl-carrier protein] + UDP-N-acetyl-D-glucosamine <=> Acyl carrier protein + UDP-3-O-(3-hydroxytetradecanoyl)-N-acetylglucosamine  (cytosol)
   Genes: acpP [B21_01098] and lpxA [B21_00178]

26. UDP-3-O-acetylglucosamine deacetylase (UHGADA), EC 3.5.1.108
   H2O + UDP-3-O-(3-hydroxytetradecanoyl)-N-acetylglucosamine => Acetate + UDP-3-O-(3-hydroxytetradecanoyl)-D-glucosamine  (cytosol)
   Genes: lpxC [B21_00096]

27. UDP-3-O-(3-hydroxymyristoyl)glucosamine acyltransferase (U23GAAT), EC 2.3.1.191
   (R)-3-Hydroxytetradecanoyl-[acyl-carrier protein] + UDP-3-O-(3-hydroxytetradecanoyl)-D-glucosamine => Acyl carrier protein + H+ + UDP-2,3-bis(3-hydroxytetradecanoyl)glucosamine  (cytosol)
   Genes: lpxD [B21_00176]

28. Lipid A disaccaride synthase (LPADSS), EC 2.4.1.182
   2,3-Bis(3-hydroxytetradecanoyl)-beta-D-glucosaminyl 1-phosphate + UDP-2,3-bis(3-hydroxytetradecanoyl)glucosamine => H+ + Lipid A Disaccharide + UDP  (cytosol)
   Genes: lpxB [B21_00179]

29. Tetraacyldisaccharide 4'kinase (TDSK), EC 2.7.1.130
   ATP + Lipid A Disaccharide => ADP + H+ + 2,3,2'3'-Tetrakis(beta-hydroxymyristoyl)-D-glucosaminyl-1,6-beta-D-glucosamine 1,4'-bisphosphate  (cytosol)
   Genes: lpxK [B21_00926]

30. UDP-sugar hydrolase (USHD), EC 3.6.1.54
   H2O + UDP-2,3-bis(3-hydroxytetradecanoyl)glucosamine => 2 H+ + 2,3-Bis(3-hydroxytetradecanoyl)-beta-D-glucosaminyl 1-phosphate + UMP  (cytosol)
   Genes: lpxH [B21_00479]

31. Endotoxin Synthesis (myristoyl transferase) (EDTXS2), EC 2.3.1.243
   KDO(2)-lipid IV(A) with laurate + Myristoyl-ACP (n-C14:0ACP) => Acyl carrier protein + KDO(2)-lipid (A)  (cytosol)
   Genes: lpxM [B21_01814]

32. Heptosyltransferase I (LPS core synthesis) (HEPT1), EC 2.4
   ADP-L-glycero-D-manno-heptose + KDO(2)-lipid (A) => ADP + H+ + Heptosyl-kdo2-lipidA  (cytosol)
   Genes: rfaC [B21_03429]

33. Heptosyltransferase II (LPS core synthesis) (HEPT2), EC 2
   ADP-L-glycero-D-manno-heptose + Heptosyl-kdo2-lipidA => ADP + H+ + Heptosyl-heptosyl-kdo2-lipidA  (cytosol)
   Genes: rfaF [B21_03428]

34. LPS heptose kinase I (LPS core synthesis) (HEPK1)
   ATP + Heptosyl-heptosyl-kdo2-lipidA => ADP + H+ + Phospho-heptosyl-heptosyl-kdo2-lipidA  (cytosol)
   Genes: rfaP [B21_03439]

35. Heptosyltransferase III (LPS core synthesis) (HEPT3)
   ADP-L-glycero-D-manno-heptose + Phospho-heptosyl-heptosyl-kdo2-lipidA => ADP + H+ + Heptosyl-phospho-heptosyl-heptosyl-kdo2-lipidA  (cytosol)
   Genes: rfaQ [B21_03441]

36. Lipid A transport via ABC system (periplasm) (LIPAabcpp)
   ATP [cytosol] + H2O [cytosol] + KDO(2)-lipid (A) [cytosol] => ADP [cytosol] + H+ [cytosol] + KDO(2)-lipid (A) [periplasm] + Phosphate [cytosol]
   Genes: msbA [B21_00925]

37. Lipid A transport via ABC system (periplasm to extracellular) (LIPAabctex)
   ATP [cytosol] + H2O [cytosol] + KDO(2)-lipid (A) [periplasm] => ADP [cytosol] + H+ [cytosol] + KDO(2)-lipid (A) [extracellular space] + Phosphate [cytosol]
   Genes: lptA [B21_03016] and lptB [B21_03017] and lptC [B21_03015] and lptF [B21_04091] and lptG [B21_04092]

38. Lipid A:hexadecanoate transferase (n-C16:0) (extracellular membrane) (LIPAHTex)
   H+ + Hexadecanoate (n-C16:0) + KDO(2)-lipid (A) => H2O + Hepta-acylated KDO(2)-lipid (A)  (extracellular space)
   Genes: pagP [B21_00581]

39. Phosphoethanolamine transferase (c-C16:1) (PETNT161pp)
   KDO(2)-lipid (A) + Phosphatidylethanolamine (dihexadec-9enoyl, n-C16:1) => 1,2-Diacyl-sn-glycerol (dihexadec-9-enoyl, n-C16:1) + Phosphoethanolamine KDO(2)-lipid (A)  (periplasm)
   Genes: eptB [B21_03347]

40. Phosphoethanolamine lipid A transport via ABC system (periplasm to extracellular) (ENLIPAabctex)
   ATP [cytosol] + Phosphoethanolamine KDO(2)-lipid (A) [periplasm] + H2O [cytosol] => ADP [cytosol] + Phosphoethanolamine KDO(2)-lipid (A) [extracellular space] + H+ [cytosol] + Phosphate [cytosol]
   Genes: lptA [B21_03016] and lptB [B21_03017] and lptC [B21_03015] and lptF [B21_04091] and lptG [B21_04092]

41. Phosphoethanolamine transferase (c-C16:1) (PETNT181pp)
   KDO(2)-lipid (A) + Phosphatidylethanolamine (dioctadec-11-enoyl, n-C18:1) => 1,2-Diacyl-sn-glycerol (dioctadec-11-enoyl, n-C18:1) + Phosphoethanolamine KDO(2)-lipid (A)  (periplasm)
   Genes: eptB [B21_03347]

42. Endotoxin Synthesis (palmitoleoyl ACP) (EDTXS3)
   Cis-hexadec-9-enoyl-[acyl-carrier protein] (n-C16:1) + KDO(2)-lipid IV(A) => Acyl carrier protein + KDO(2)-lipid IV(A) with palmitoleoyl  (cytosol)
   Genes: lpxP [B21_02249]

43. Endotoxin Synthesis (myristoyl transferase) (EDTXS4)
   KDO(2)-lipid IV(A) with palmitoleoyl + Myristoyl-ACP (n-C14:0ACP) => Acyl carrier protein + Cold adapted KDO(2)-lipid (A)  (cytosol)
   Genes: lpxM [B21_01814]

44. Lipid (cold) A transport via ABC system (periplasm) (LIPACabcpp)
   ATP [cytosol] + H2O [cytosol] + Cold adapted KDO(2)-lipid (A) [cytosol] => ADP [cytosol] + H+ [cytosol] + Cold adapted KDO(2)-lipid (A) [periplasm] + Phosphate [cytosol]
   Genes: msbA [B21_00925]

45. Cold lipid A transport via ABC system (periplasm to extracellular) (CLIPAabctex)
   ATP [cytosol] + H2O [cytosol] + Cold adapted KDO(2)-lipid (A) [periplasm] => ADP [cytosol] + H+ [cytosol] + Cold adapted KDO(2)-lipid (A) [extracellular space] + Phosphate [cytosol]
   Genes: lptA [B21_03016] and lptB [B21_03017] and lptC [B21_03015] and lptF [B21_04091] and lptG [B21_04092]

46. O16 antigen (x4) core oligosaccharide lipid A transport via ABC system (periplasm to extracellular) (O16A4COLIPAabctex)
   ATP [cytosol] + H2O [cytosol] + (O16 antigen)x4 core oligosaccharide lipid A [periplasm] => ADP [cytosol] + H+ [cytosol] + (O16 antigen)x4 core oligosaccharide lipid A [extracellular space] + Phosphate [cytosol]
   Genes: lptA [B21_03016] and lptB [B21_03017] and lptC [B21_03015] and lptF [B21_04091] and lptG [B21_04092]

47. Rhamanosyl-N-acetylglucosamyl-undecaprenyl diphosphate O-acetyltransferase (LPS O16 antigen biosynthesis) (O16AT)
   Acetyl-CoA + Rhamanosyl-N-acetylglucosamyl-undecaprenyl diphosphate => O-acetyl-rhamanosyl-N-acetylglucosamyl-undecaprenyl diphosphate + Coenzyme A  (cytosol)
   Genes: wbbJ

48. Glucosyltransferase II (LPS O16 antigen biosynthesis) (O16GLCT2)
   Galactofuranosyl-glucosyl-O-acetyl-rhamanosyl-N-acetylglucosamyl-undecaprenyl diphosphate + UDPglucose => H+ + O16 antigen undecaprenyl diphosphate + UDP  (cytosol)

49. Sedoheptulose 7-phosphate isomerase (S7PI), EC 5.3.1.28
   Sedoheptulose 7-phosphate => D-Glycero-D-manno-heptose 7-phosphate  (cytosol)
   Genes: lpcA [B21_00221]

50. D-glycero-D-manno-heptose 7-phosphate kinase (GMHEPK)
   ATP + D-Glycero-D-manno-heptose 7-phosphate => ADP + D-Glycero-D-manno-heptose 1,7-bisphosphate + H+  (cytosol)
   Genes: rfaE [B21_02872]

51. D-glycero-D-manno-heptose 1,7-bisphosphate phosphatase (GMHEPPA)
   D-Glycero-D-manno-heptose 1,7-bisphosphate + H2O => D-Glycero-D-manno-heptose 1-phosphate + Phosphate  (cytosol)
   Genes: gmhB [B21_00198]

52. D-glycero-D-manno-hepose 1-phosphate adenyltransferase (GMHEPAT), EC 2.7.7.70
   ATP + D-Glycero-D-manno-heptose 1-phosphate + H+ => ADP-D-glycero-D-manno-heptose + Diphosphate  (cytosol)
   Genes: rfaE [B21_02872]

53. ADP-D-glycero-D-manno-heptose epimerase (AGMHE), EC 5.1.3.20
   ADP-D-glycero-D-manno-heptose => ADP-L-glycero-D-manno-heptose  (cytosol)
   Genes: rfaD [B21_03427]

54. UDP-glucuronate C-4'' decarboxylase (UDPGDC), EC 1.1.1.305
   Nicotinamide adenine dinucleotide + UDP-D-glucuronate => CO2 + Nicotinamide adenine dinucleotide - reduced + UDP-4-keto-pyranose  (cytosol)
   Genes: arnA [B21_02140]

55. UDP-4''-ketopentose:UDP-4-amino-4-deoxy-L-arabinose aminotransferase (UDPKAAT), EC 2.6.1.87
   L-Glutamate + UDP-4-keto-pyranose <=> 2-Oxoglutarate + Uridine 5''-diphospho-{beta}-4-deoxy-4-amino-L-arabinose  (cytosol)
   Genes: arnB [B21_02138]

56. UDP-L-Ara4N formyltransferase (ULA4NFT), EC 2.1.2.13
   10-Formyltetrahydrofolate + Uridine 5''-diphospho-{beta}-4-deoxy-4-amino-L-arabinose => H+ + 5,6,7,8-Tetrahydrofolate + Uridine 5''-diphospho-{beta}-4-deoxy-4-formamido-L-arabinose  (cytosol)
   Genes: arnA [B21_02140]